Reaction: UDP (MNXM1102128) + N-Acetyl-beta-D-glucosaminyl-1,6-beta-D-galactosyl-1,4-N-acetyl-D- glucosaminyl-R (MNXM737622) = UDP-N-acetyl-alpha-D-glucosamine (MNXM1104529) + beta-D-Galactosyl-1,4-N-acetyl-D-glucosaminyl-R (MNXM730688)
Not balanced or not checked.
Compounds:
- UDP (MNXM1102128; chebi:58223), C9H11N2O12P2, charge -3, SMILES O=C1C=CN([C@@H]2O[C@H](COP(=O)([O-])OP(=O)([O-])[O-])[C@@H](O)[C@H]2O)C(=O)N1
- N-Acetyl-beta-D-glucosaminyl-1,6-beta-D-galactosyl-1,4-N-acetyl-D- glucosaminyl-R (MNXM737622; seedM:cpd02976), C22H37N2O16*, charge 0, SMILES [*]O[C@@H]1O[C@H](CO)[C@@H](O[C@@H]2O[C@H](CO[C@@H]3O[C@H](CO)[C@@H](O)[C@H](O)[C@H]3NC(C)=O)[C@H](O)[C@H](O)[C@H]2O)[C@H](O)[C@H]1NC(C)=O
- UDP-N-acetyl-alpha-D-glucosamine (MNXM1104529; chebi:57705), C17H25N3O17P2, charge -2, SMILES CC(=O)N[C@H]1[C@@H](OP(=O)([O-])OP(=O)([O-])OC[C@H]2O[C@@H](N3C=CC(=O)NC3=O)[C@H](O)[C@@H]2O)O[C@H](CO)[C@@H](O)[C@@H]1O
- beta-D-Galactosyl-1,4-N-acetyl-D-glucosaminyl-R (MNXM730688; seedM:cpd11729), C14H24NO11*, charge 0, SMILES [*]O[C@@H]1O[C@H](CO)[C@@H](O[C@@H]2O[C@H](CO)[C@H](O)[C@H](O)[C@H]2O)[C@H](O)[C@H]1NC(C)=O

The same reaction in each source database:
- ModelSEED: UDP-N-acetylglucosamine + beta-D-Galactosyl-1,4-N-acetyl-D-glucosaminyl-R = UDP + N-Acetyl-beta-D-glucosaminyl-1,6-beta-D-galactosyl-1,4-N-acetyl-D- glucosaminyl-R

Names: UDP-N-acetyl-D-glucosamine:beta-D-galactosyl-1,4-N-acetyl-D-glucosaminide beta-1,6-N-acetyl-D-glucosaminyltransferase; R02790; UDP-N-acetyl-D-glucosamine:beta-D-galactosyl-1,4-N-acetyl-D-; glucosaminide beta-1,6-N-acetyl-D-glucosaminyltransferase; N-acetyllactosaminide beta-1,6-N-acetylglucosaminyltransferase
EC numbers: 2.4.1.150 (N-acetyllactosaminide beta-1,6-N-acetylglucosaminyltransferase)
Source identifiers: ModelSEED rxn06243
MetaNetX MNXR147826
